3-ketoacyl-CoA thiolase, mitochondrial (gene ACAA2, UniProt Q3T0R7, BMDBP00369)

Organism: Bos taurus
Type: enzyme
EC: 2.3.1.16, 2.3.1.9, 3.1.2.-, 3.1.2.1, 3.1.2.2
General function: Lipid transport and metabolism
Specific function: Abolishes BNIP3-mediated apoptosis and mitochondrial damage.

Reactions
Coenzyme A + Acetoacetyl-CoA => 2 Acetyl-CoA
2-Methylacetoacetyl-CoA + Coenzyme A => Propionyl-CoA + Acetyl-CoA

Associated metabolites
Acetyl-CoA

Pathways
Fatty Acid Metabolism (SMP0087172); Lipid metabolism